# Bisoprolol fumarate and hydrochlorothiazide
KEGG drug D10275
Also called: Ziac (TN)

## Properties
* Component: Bisoprolol fumarate, Hydrochlorothiazide

## Efficacy
* Antihypertensive

## Diseases
* Hypertension

## Products
* BISOPROLOL FUMARATE AND HYDROCHLOROTHIAZIDE (A-S Medication Solutions), BISOPROLOL FUMARATE AND HYDROCHLOROTHIAZIDE (A-S Medication Solutions), BISOPROLOL FUMARATE AND HYDROCHLOROTHIAZIDE (A-S Medication Solutions), BISOPROLOL FUMARATE AND HYDROCHLOROTHIAZIDE (A-S Medication Solutions), BISOPROLOL FUMARATE AND HYDROCHLOROTHIAZIDE (A-S Medication Solutions), BISOPROLOL FUMARATE AND HYDROCHLOROTHIAZIDE (ANI Pharmaceuticals), BISOPROLOL FUMARATE AND HYDROCHLOROTHIAZIDE (Aurobindo Pharma Limited), BISOPROLOL FUMARATE AND HYDROCHLOROTHIAZIDE (Bryant Ranch Prepack), BISOPROLOL FUMARATE AND HYDROCHLOROTHIAZIDE (Bryant Ranch Prepack), BISOPROLOL FUMARATE AND HYDROCHLOROTHIAZIDE (Bryant Ranch Prepack), BISOPROLOL FUMARATE AND HYDROCHLOROTHIAZIDE (Bryant Ranch Prepack), BISOPROLOL FUMARATE AND HYDROCHLOROTHIAZIDE (Bryant Ranch Prepack), BISOPROLOL FUMARATE AND HYDROCHLOROTHIAZIDE (Bryant Ranch Prepack), BISOPROLOL FUMARATE AND HYDROCHLOROTHIAZIDE (Edenbridge Pharmaceuticals LLC.), BISOPROLOL FUMARATE AND HYDROCHLOROTHIAZIDE (GLENMARK PHARMACEUTICALS), BISOPROLOL FUMARATE AND HYDROCHLOROTHIAZIDE (Marlex Pharmaceuticals), BISOPROLOL FUMARATE AND HYDROCHLOROTHIAZIDE (Mylan Pharmaceuticals), BISOPROLOL FUMARATE AND HYDROCHLOROTHIAZIDE (Teva Pharmaceuticals USA), BISOPROLOL FUMARATE AND HYDROCHLOROTHIAZIDE (Unichem Pharmaceuticals (USA)), BISOPROLOL FUMARATE AND HYDROCHLOROTHIAZIDE (Viona Pharmaceuticals), BISOPROLOL FUMARATE AND HYDROCHLOROTHIAZIDE (Zydus Lifesciences Limited)

## Classification
* Anatomical Therapeutic Chemical (ATC) classification > C CARDIOVASCULAR SYSTEM > C07 BETA BLOCKING AGENTS > C07B BETA BLOCKING AGENTS AND THIAZIDES > C07BB Beta blocking agents, selective, and thiazides > C07BB07 Bisoprolol and thiazides
* USP drug classification > Cardiovascular Agents > Cardiovascular Agents, Combinations > Bisoprolol Fumarate/ Hydrochlorothiazide

## Comment
* ATC code: C07BB07
* Product: D10275<US>

## Cross-references
* PubChem: 163312306
